Automatic matches of the figure's words to Homo sapiens gene names (unchecked): APAF1, BAX, ATM
Automatic matches of the figure's words to Mus musculus gene names (unchecked): Apaf1, Bax, Atm

Caption: l,2,3,6-tetragalloyl-β-D-glucose is effective against human gastric cancer SGC7901 cells in vitro by inhibiting the cell cycle and inducing apoptosis in tumour cells.
Paper: Molecular mechanism of the anti-gastric cancer activity of 1,2,3,6-tetra-O-galloyl-β-D-glucose isolated from Trapa bispinosa Roxb. shell in vitro. Limei Wang, et al. PLoS One. 2022;17(6):e0269013. PMC9162355, F10
Pathway figure: 1,2,3,6-Tetra-O-galoyl-Beta-D-glucose induced apoptosis signalling pathway in SGC7901 cells
